Durot2008_A.Baylyi_ADP1Metabolism (BioModels MODEL1949107276): Exchange and demand reactions
Organism: Acinetobacter baylyi ADP1
121 reactions.

Boundary reactions, extracellular space, leaves the system: 2-oxoglutarate; 4-coumarate; l-asparagine; cis,cis-muconate; citrate; pimelate; (r)-3-hydroxybutanoate; urea; 3,4-dihydroxyphenylpropionate; deoxyinosine; cytosine; 4-guanidinobutanoate; ethylsalicylate; uracil; cytidine; caffeate; coniferyl aldehyde; xanthine; l-glutamine; octanoate; so3-2; hexanoate; octadenoate; pyruvate; glycerol; d-aspartate; d-serine; l-proline; d-methionine; l-arginine; l-glutamate; l-carnitine; lactate; no2-; fumarate; cis-octadec-9-enoate; l-threonine; p-hydroxybenzoate; taurine; 2,3-butanediol; 4-hydroxybenzyl alcohol; beta-d-glucose; quinate; d-lactate; toluene; vanillate; co2; purine; benzoate; l-phenylalanine; pentanoate; betaine; l-tyrosine; sorbate; salicylate; glutarate; salicylacetate; l-tryptophan; l-aspartate; octane; adenosine; decanoate; inosine; glycolate; deoxyadenosine; l-lysine; gluconate; l-alanine; deoxyguanosine; chlorogenate; NICOTINAMIDE_NUCLEOTIDE; suberate; tetradecanoate; fructose; BUTYRIC_ACID; guanosine; cis-hexadec-7-enoate; malate; sebacate; choline; dodecanoate; malonate; ethanol; uridine; benzylacetate; shikimate; acetoacetate; l-ornithine; 2-aminobenzoate; d-glucarate; no3-; ethane sulfonate; propionate; d-galactarate; tricarballylate; adipate; benzyl alcohol; glycine; deoxyuridine; homoserine; homoserine lactone; ethanol-amine; 4-aminobutyrate; d-alanine; l-methionine; 4-hydroxybenzylacetate; thymidine; hexadecanoate; acetate; deoxycytidine; formate.

Boundary reactions, extracellular space, both ways: so42-; o2; nh4+; phosphate; fe+2; na+; h2o; succinate.

Boundary reactions, cytoplasm, both ways: h+.

Boundary reactions, cytoplasm, leaves the system: s-adenosyl-4-methylthio-2-oxobutanoate.